(+)-JQ1 compound
Drosophila melanogaster, Comparative Toxicogenomics Database, MeSH C561695

(+)-JQ1 compound results in increased expression of mRNA:
- Gclc, GstD1, GstE9, Keap1 (PMID 27233051)

Interactions in context:
- (+)-JQ1 compound inhibits the reaction [FS(1)H protein binds to CNC protein] (PMID 27233051)
- oltipraz promotes the reaction [(+)-JQ1 compound results in increased expression of GCLC mRNA] (PMID 27233051)
- (+)-JQ1 compound promotes the reaction [oltipraz results in increased expression of GSTD1 mRNA] (PMID 27233051)
- oltipraz promotes the reaction [(+)-JQ1 compound results in increased expression of GSTD1 mRNA] (PMID 27233051)
- (+)-JQ1 compound promotes the reaction [oltipraz results in increased expression of GSTE9 mRNA] (PMID 27233051)
- oltipraz promotes the reaction [(+)-JQ1 compound results in increased expression of GSTE9 mRNA] (PMID 27233051)
- (+)-JQ1 compound promotes the reaction [oltipraz results in increased expression of KEAP1 mRNA] (PMID 27233051)
- oltipraz promotes the reaction [(+)-JQ1 compound results in increased expression of KEAP1 mRNA] (PMID 27233051)
